MNXR192500: carbonylcyanide m-chlorophenylhydrazone:proton antiport

Reaction: PMF (MNXM01) [side 1] + CCCP (MNXM1108231) [side 2] = PMF (MNXM01) [side 2] + CCCP (MNXM1108231) [side 1]
Mass and charge balanced. Transport between compartments.

The same reaction in each source database:
- MetaCyc TRANS-RXN-339 (carbonylcyanide m-chlorophenylhydrazone:proton antiport): carbonylcyanide m-chlorophenylhydrazone [inside] + H+ [outside] <=> carbonylcyanide m-chlorophenylhydrazone [outside] + H+ [inside]
